# ykuM regulon

Organism: Bacillus subtilis subsp. subtilis str. 168
Source: Abasy Atlas

Repressed targets (6):
- citZ (BSU29140), citrate synthase 2: weak evidence
- mdh (BSU29120), malate dehydrogenase: weak evidence
- icd (BSU29130), isocitrate dehydrogenase: weak evidence
- yneN (BSU18010), thioredoxin: weak evidence
- ykuM (BSU14140), transcriptional repressor of citB and citZ: weak evidence
- citB (BSU18000), aconitate hydratase: weak evidence

Regulator gene: BSU14140, transcriptional repressor of citB and citZ
